An enzyme class
Reactions measured:
- 3 Malonyl-CoA + Benzoyl-CoA <-> 4 Coenzyme A + 4 CO2 + 3,5-Dihydroxybiphenyl
- 3 Malonyl-CoA + Benzoyl-CoA <-> 4 Coenzyme A + 3 CO2 + 2,4,6-Trihydroxybenzophenone

EC 2.3.1.177, biphenyl synthase (SABIO-RK enzyme)
Other names: malonyl-CoA:benzoyl-CoA malonyltransferase; BIS
Class: Transferases > Acyltransferases > Acyltransferases